MNXR145210: Histidine-tRNA ligase, chloroplast

Reaction: L-histidine (MNXM1107769) + ATP (MNXM3) + a tRNAHis (MNXM90878) = diphosphate (MNXM11) + AMP (MNXM728294) + L-Histidyl-tRNA(His) (MNXM741219)
Not balanced or not checked.
EC numbers: 6.1.1.21 (histidine--tRNA ligase)

The same reaction in each source database:
- BiGG HISTL_h (Histidine-tRNA ligase, chloroplast): AMP C10H12N5O7P + Diphosphate + L-Histidyl-tRNA(His) = ATP C10H12N5O13P3 + L-Histidine + TRNA(His)
- BiGG HISTRS (Histidyl-tRNA synthetase): AMP C10H12N5O7P + L-Histidyl-tRNA(His) + Diphosphate = ATP C10H12N5O13P3 + L-Histidine + TRNA(His)
- BiGG HISTRS_1 (Histidyl tRNA synthetase): AMP C10H12N5O7P + H+ + L-Histidyl-tRNA(His) + Diphosphate = ATP C10H12N5O13P3 + L-Histidine + TRNA(His)
- BiGG HISTRSm (Histidyl tRNA synthetase mitochondrial): AMP C10H12N5O7P + L-Histidyl-tRNA(His) + Diphosphate = ATP C10H12N5O13P3 + L-Histidine + TRNA(His)
